XMP biosynthesis via de novo pathway in Escherichia coli (strain K12)

Class: Purine metabolism

Sub-pathway: XMP from IMP
Step 1 of 1: Inosine-5'-monophosphate dehydrogenase, gene guaB (b2508), UniProt P0ADG7, EC 1.1.1.205
  IMP + NAD(+) + H2O = XMP + NADH + H(+) [RHEA:11708]
  Cofactors: K(+)
  Regulation: Mycophenolic acid (MPA) is a non-competitive inhibitor that prevents formation of the closed enzyme conformation by binding to the same site as the amobile flap. In contrast, mizoribine monophosphate (MZP) is a competitive inhibitor that induces the closed conformation. MPA is a potent inhibitor of mammalian IMPDHs but a poor inhibitor of the bacterial enzymes. MZP is a more potent inhibitor of bacterial IMPDH. IMP dehydrogenase subunit of E.coli contains a cysteine at the IMP binding site and is inhibited in a simple competitive manner by GMP. It does not exhibit allosteric properties as does IMP dehydrogenase from B.subtilis or S.typhimurium.
  Evidence for the pathway: by sequence model
